Data on one enzyme class from the literature (BRENDA) (part 7 of 7)
Reaction: Selective cleavage of Arg-/-Ala and Arg-/-Val bonds in factor IX to form factor IXa

kcat (1/s):
- 0.00065 factor IX 37°C, recombinant peptide FXI/E361-V607; Homo sapiens [Sinha 2007]
- 0.268 pyroGlu-Pro-Arg-4-nitroanilide pH 7.4, 37°C, recombinant wild-type enzyme; Homo sapiens [Smith 2008]
- 0.334 factor IX 37°C, recombinant wild-type enzyme; Homo sapiens [Sinha 2007]
- 0.55 factor IX pH 7.4, 37°C, recombinant wild-type enzyme; Homo sapiens [Smith 2008]
- 113 S-2366 37°C, recombinant wild-type enzyme; Homo sapiens [Sinha 2007]
- 121 S-2366 37°C, recombinant peptide FXI/E361-V607; Homo sapiens [Sinha 2007]

Ki (mM):
- 0.06 4-aminobenzamidine 37°C, recombinant wild-type enzyme, versus substrate S-2366; Homo sapiens [Sinha 2007]
- 0.085 4-aminobenzamidine 37°C, recombinant peptide FXI/E361-V607, versus substrate S-2366; Homo sapiens [Sinha 2007]
- 0.086 4-aminobenzamidine 37°C, recombinant peptide FXI/E361-V607, versus substrate factor IX; Homo sapiens [Sinha 2007]
- 0.095 4-aminobenzamidine 37°C, recombinant wild-type enzyme, versus substrate factor IX; Homo sapiens [Sinha 2007]
- 0.42 S-2366 37°C, recombinant peptide FXI/E361-V607, versus substrate factor IX; Homo sapiens [Sinha 2007]
- 0.425 S-2366 37°C, recombinant wild-type enzyme, versus substrate factor IX; Homo sapiens [Sinha 2007]
- additional information; Homo sapiens [Smith 2008]

Specific activity (µmol/min/mg):
- cleavage at Ala145 and Ala180, activity of wild-type and mutant enzymes with wild-type andmutant substrate, overview; Homo sapiens [Smith 2008]

Organism:
- patients with coronary artery disease; Homo sapiens [Butenas 2008]

Enzyme: EC 3.4.21.27: coagulation factor XIa.

References:
[Sinha 2007] Sinha, D.; Marcinkiewicz, M.; Navaneetham, D.; Walsh, P.N. Macromolecular substrate-binding exosites on both the heavy and light chains of factor XIa mediate the formation of the Michaelis complex required for factor IX-activation (2007), Biochemistry, 46, 9830-9839.
[Smith 2008] Smith, S.B.; Verhamme, I.M.; Sun, M.F.; Bock, P.E.; Gailani, D. Characterization of novel forms of coagulation factor XIa. Independence of factor XIa subunits in factor IX activation (2008), J. Biol. Chem., 283, 6696-6705.
[Butenas 2008] Butenas, S.; Undas, A.; Gissel, M.T.; Szuldrzynski, K.; Zmudka, K.; Mann, K.G. Factor XIa and tissue factor activity in patients with coronary artery disease (2008), Thromb. Haemost., 99, 142-149.